Multilayered Organization of Jasmonate Signalling in the Regulation of Root Growth
Multilayered Organization of Jasmonate Signalling in the Regulation of Root Growth. Debora Gasperini, et al. PLoS Genet. 2015 Jun;11(6):e1005300. PMC4466561, F1

Shown in red are: 1. loss-of-function mutation of the JA synthesis gene allene oxide synthase (aos); 2. treatment with exogenous JA; 3. loss-of-function mutations in the negative regulator NINJA; 4. gain-of-function mutation of MYC transcription factors. The dashed box surrounding MYC indicates that it is conceptually possible to use an overactive MYC to drive JA responses in the absence of JA synthesis (step 1) and of negative regulators like NINJA (steps 1 and 3 combined). This was achieved using a novel myc2 mutant that amplifies JA responses.
